Neuraminidase (gene NA, UniProt O91744, HMDBP14292)

Organism: Influenza A virus (A/Kitakyushu/93(H3N2))
EC: 3.2.1.18
Specific function: Catalyzes the removal of terminal sialic acid residues from viral and cellular glycoconjugates. Cleaves off the terminal sialic acids on the glycosylated HA during virus budding to facilitate virus release. Additionally helps virus spread through the circulation by further removing sialic acids from the cell surface. These cleavages prevent self-aggregation and ensure the efficient spread of the progeny virus from cell to cell. Otherwise, infection would be limited to one round of replication. Described as a receptor-destroying enzyme because it cleaves a terminal sialic acid from the cellular receptors. May facilitate viral invasion of the upper airways by cleaving the sialic acid moieties on the mucin of the airway epithelial cells. Likely to plays a role in the budding process through its association with lipid rafts during intracellular transport. May additionally display a raft-association independent effect on budding. Plays a role in the determination of host range restriction on replication and virulence. Sialidase activity in late endosome/lysosome traffic seems to enhance virus replication.
Domains: Neur (PF00064)

Gene Ontology
Biological process: viral budding from plasma membrane; carbohydrate metabolic process
Cellular component: virion membrane; host cell plasma membrane; integral to membrane
Molecular function: exo-alpha-(2->8)-sialidase activity; exo-alpha-(2->6)-sialidase activity; exo-alpha-(2->3)-sialidase activity; metal ion binding

References
PMID 9733841, PMID 16192481, PMID 15567494, PMID 15744059